Oxidative phosphorylation in Stutzerimonas stutzeri (strain A1501) (Pseudomonas stutzeri)

Class: Energy metabolism

Member: Cbb3-type cytochrome c oxidase subunit CcoP, gene ccoP (PST_1841), UniProt A4VKL4
  Cofactors: heme c
  Location: Cell inner membrane; Multi-pass membrane protein
  Function: C-type cytochrome. Part of the cbb3-type cytochrome c oxidase complex. CcoP subunit is required for transferring electrons from donor cytochrome c via its heme groups to CcoO subunit. From there, electrons are shuttled to the catalytic binuclear center of CcoN subunit where oxygen reduction takes place. The complex also functions as a proton pump (By similarity).
  Evidence for the pathway: by similarity
